2-deoxy-D-ribose 1-phosphate degradation in Brevibacillus brevis (strain 47 / JCM 6285 / NBRC 100599)

Class: Carbohydrate degradation

Sub-pathway: D-glyceraldehyde 3-phosphate and acetaldehyde from 2-deoxy-alpha-D-ribose 1-phosphate
Step 1 of 2: Phosphopentomutase, gene deoB (BBR47_23820), UniProt C0ZC50, EC 5.4.2.7
  2-deoxy-alpha-D-ribose 1-phosphate = 2-deoxy-D-ribose 5-phosphate [RHEA:27658]
  alpha-D-ribose 1-phosphate = D-ribose 5-phosphate [RHEA:18793]
  Cofactors: Mn(2+)
  Location: Cytoplasm
  Function: Isomerase that catalyzes the conversion of deoxy-ribose 1-phosphate (dRib-1-P) and ribose 1-phosphate (Rib-1-P) to deoxy-ribose 5-phosphate (dRib-5-P) and ribose 5-phosphate (Rib-5-P), respectively.
  Evidence for the pathway: by sequence model
Step 2 of 2: Deoxyribose-phosphate aldolase, gene deoC (BBR47_20360), UniProt C0ZB54, EC 4.1.2.4
  2-deoxy-D-ribose 5-phosphate = D-glyceraldehyde 3-phosphate + acetaldehyde [RHEA:12821]
  Location: Cytoplasm
  Function: Catalyzes a reversible aldol reaction between acetaldehyde and D-glyceraldehyde 3-phosphate to generate 2-deoxy-D-ribose 5-phosphate.
  Evidence for the pathway: by sequence model
